CITED2: pathway-derived functional interactions
Reactome functional interaction network. Organism: Homo sapiens.

- CITED2 acts on and is inhibited (-) by [activation, inhibition] JUN, RELA.
- CITED2 inhibits (-) [inhibition, same complex, shared input] CREBBP.
- CITED2 inhibits (-) [inhibition, shared input] ARNT, HIF1A.
- CITED2 inhibits (-) [inhibition] EPAS1, HIF3A.
- CITED2 inhibits (-) and is acted on by [activation, inhibition] SP1.
- CITED2 inhibits (-) and is acted on by [expression control, inhibition, same complex, shared input] EP300.
- CITED2 is acted on by [expression control] BCL11A, FOXA1, FOXA2, HDAC2, NANOG, RAD21, TAF1, TBP.
- CITED2 is functionally linked, without direction, to [same complex, shared input] RXRA, TFAP2A, TFAP2B, TFAP2C.
- CITED2 is functionally linked, without direction, to [shared input] HDAC7.
- CITED2 is inhibited by (-) [inhibition, same complex, shared input] PPARA.